4-aminobenzoate biosynthesis
Organism: Saccharomyces cerevisiae S288C
Type: Gene Ontology causal activity model
Gene products: ABZ1, ABZ2

Activities:
1. aminodeoxychorismate synthase activity, enabled by ABZ1 [GO_REF:0000123]
   chorismate(2-) + L-glutamine zwitterion => L-glutamate(1-) + 4-amino-4-deoxychorismate(1-) [GO_REF:0000123]
   occurs in: cytosol [GO_REF:0000123]
   part of: folic acid biosynthetic process [GO_REF:0000123]
   provides input for step 2 (ABZ2 4-amino-4-deoxychorismate lyase activity) [GO_REF:0000123]
2. 4-amino-4-deoxychorismate lyase activity, enabled by ABZ2 [GO_REF:0000123]
   4-amino-4-deoxychorismate(1-) => pyruvate + hydron + 4-aminobenzoate [GO_REF:0000123]
   occurs in: cytosol [GO_REF:0000123]
   part of: folic acid biosynthetic process [GO_REF:0000123]